CDP-glycerol:N-acetyl-beta-D-mannosaminyl-(1->4)-N-acetyl-alpha-D-glucosaminyl-diphospho-ditrans,octacis-undecaprenol glycerophosphotransferase
KEGG reaction R11558

[Equation]
CDP-glycerol + N-Acetyl-beta-D-mannosaminyl-1,4-N-acetyl-D-glucosaminyldiphosphoundecaprenol <=> CMP + 4-O-[(2R)-1-Glycerophospho]-N-acetyl-beta-D-mannosaminyl-(1->4)-N-acetyl-alpha-D-glucosaminyl-diphospho-ditrans,octacis-undecaprenol

[Compounds]
* CMP (C00055, C9H14N3O8P)
* CDP-glycerol (C00513, C12H21N3O13P2)
* N-Acetyl-beta-D-mannosaminyl-1,4-N-acetyl-D-glucosaminyldiphosphoundecaprenol (C04881, C71H118N2O17P2)
* 4-O-[(2R)-1-Glycerophospho]-N-acetyl-beta-D-mannosaminyl-(1->4)-N-acetyl-alpha-D-glucosaminyl-diphospho-ditrans,octacis-undecaprenol (C21464, C74H125N2O22P3)

[Substrate-product pairs]
* N-Acetyl-beta-D-mannosaminyl-1,4-N-acetyl-D-glucosaminyldiphosphoundecaprenol / 4-O-[(2R)-1-Glycerophospho]-N-acetyl-beta-D-mannosaminyl-(1->4)-N-acetyl-alpha-D-glucosaminyl-diphospho-ditrans,octacis-undecaprenol (RC00078)

[Enzymes]
* teichoic acid glycerol-phosphate primase (EC 2.7.8.44)

[Orthologs]
* teichoic acid glycerol-phosphate primase (tagB, tarB, K21285)

[Comment]
* Same as: R12860
